Acetyl-CoA biosynthesis in Clostridium acetobutylicum (strain ATCC 824 / DSM 792 / JCM 1419 / IAM 19013 / LMG 5710 / NBRC 13948 / NRRL B-527 / VKM B-1787 / 2291 / W)

Class: Metabolic intermediate biosynthesis

Sub-pathway: acetyl-CoA from acetate
Step 1 of 2: Acetate kinase, gene ackA (CA_C1743), UniProt P71104, EC 2.7.2.1
  acetate + ATP = acetyl phosphate + ADP [RHEA:11352]
  Cofactors: Mg(2+), Mn(2+)
  Location: Cytoplasm
  Function: Catalyzes the formation of acetyl phosphate from acetate and ATP. Can also catalyze the reverse reaction.
  Evidence for the pathway: by sequence model
Step 2 of 2: Phosphate acetyltransferase, gene pta (CA_C1742), UniProt P71103, EC 2.3.1.8
  acetyl-CoA + phosphate = acetyl phosphate + CoA [RHEA:19521]
  Location: Cytoplasm
